Anthranilate synthase component 2 (TRP3, YKL211C, UniProt P00937); also called Anthranilate synthase component II, Glutamine amidotransferase, Indole-3-glycerol phosphate synthase, PRAI

Organism: Saccharomyces cerevisiae S288C
EC: 4.1.3.27, 4.1.1.48
General function: Involved in catalytic activity
Specific function: Chorismate + L-glutamine = anthranilate + pyruvate + L-glutamate

Pathways:
Tryptophan metabolism (PW002442); Phenylalanine, tyrosine and tryptophan biosynthesis (ec00400); Tryptophan metabolism (ec00380)

Reactions:
Chorismate + L-Glutamine => Pyruvic acid + L-Glutamic acid + hydron + 2-Aminobenzoic acid
1-(2-carboxyphenylamino)-1-deoxy-D-ribulose 5-phosphate + hydron => 1-C-(indol-3-yl)glycerol 3-phosphate + Carbon dioxide + water

Metabolites:
L-Glutamine; Chorismate; Pyruvic acid; 1-(2-carboxyphenylamino)-1-deoxy-D-ribulose 5-phosphate; L-Glutamic acid; 2-Aminobenzoic acid; 1-C-(indol-3-yl)glycerol 3-phosphate; hydron; water; Carbon dioxide

Gene Ontology:
Function: lyase activity; carbon-carbon lyase activity; carboxy-lyase activity; indole-3-glycerol-phosphate synthase activity; catalytic activity; oxo-acid-lyase activity; anthranilate synthase activity
Process: cellular amino acid derivative metabolic process; cellular biogenic amine metabolic process; indolalkylamine metabolic process; tryptophan metabolic process; cellular metabolic process; cellular amino acid and derivative metabolic process; cellular amino acid metabolic process; glutamine family amino acid metabolic process; metabolic process; glutamine metabolic process; biosynthetic process

References:
PMID 6323449, PMID 7941750, PMID 8196765, PMID 14562106, PMID 18407956